COX5A (Homo sapiens): relations recorded in Comparative Toxicogenomics Database
Pathway Commons computed the links between genes from records about chemicals. Many just mean that two genes share a chemical or a treatment in the cited papers.

COX5A changes the state of EP300 [PMID 24632381, 29751399]; LYZ [PMID 28625800, 29751399]; NFE2L2 [PMID 24632381, 29751399].
COX5A has its expression controlled by FGF2 [PMID 37664457].
COX5A has its state changed by AQP7 [PMID 11972053, 32406909]; AQP9 [PMID 11972053, 19341753, 32406909]; AS3MT [PMID 28537708, 32406909]; CTSL [PMID 23968587, 32406909]; GSTO1 [PMID 16930657, 32406909]; PNP [PMID 12928150, 19248796, 32406909]; SLCO1B1 [PMID 16479312, 32406909].
COX5A is affected by 4,4'-sulfonyldiphenol [PMID 31601247]; Arsenic Trioxide [PMID 22521957]; Copper [PMID 20971185]; arsenite(3-) [PMID 32406909]; atrazine [PMID 22378314]; bisphenol A [PMID 37567409]; capsaicin [PMID 18991268]; chloropicrin [PMID 26352163]; cobalt dichloride [PMID 16622835]; disodium selenite [PMID 18175754]; doxorubicin [PMID 29385562]; formaldehyde [PMID 23649840]; gold molecular entity [PMID 34973136]; isotretinoin [PMID 20436886]; ivermectin [PMID 32959892]; methyl methanesulfonate [PMID 23649840]; methylmercury chloride [PMID 28001369]; microcystin RR [PMID 19111056]; paracetamol [PMID 25704631]; perfluorooctanoic acid [PMID 26879310]; pinosylvin [PMID 23333577]; rotenone [PMID 18191903]; valproic acid [PMID 23179753]; zidovudine [PMID 7807166].
COX5A is in a complex with G3BP1.